SGPP1 (Homo sapiens): relations recorded in Recon X
The pairs below are inferred automatically from reactions and complexes. Any citations are for those, not for the pair itself.

SGPP1 catalyses a step that follows the step catalysed by FLAD1 [PMID 14977409, 16643857, 17049878, 17466261].
SGPP1 catalyses a step that precedes the step catalysed by DEGS1 [PMID 9188692, 14977409, 17466261]; ENPP1 [PMID 1315502, 14977409, 17466261]; PRODH2 [PMID 10192398, 14977409, 17466261].
SGPP1 controls consumption of sphinganine 1-phosphate(1-) [PMID 12815058]; sphingosine 1-phosphate(1-) [PMID 12815058].
SGPP1 controls production of sphinganine(1+) [PMID 12815058]; sphingosine(1+) [PMID 12815058].
SGPP1 controls transport of the chemical FAD [PMID 14977409, 17466261].